Oxygen (part 2 of 15)
Homo sapiens, Comparative Toxicogenomics Database, MeSH D010100

- Oxygen deficiency inhibits the reaction [AHR protein binds to CYP1A1 promoter] (PMID 24355420)
- Oxygen deficiency inhibits the reaction [AHR protein binds to CYP1B1 promoter] (PMID 24355420)
- Oxygen deficiency inhibits the reaction [Tetrachlorodibenzodioxin results in decreased expression of AHR mRNA] (PMID 33811995)
- Oxygen deficiency promotes the reaction [Acetaminophen results in increased expression of AHR mRNA] (PMID 33811995)
- [Tetrachlorodibenzodioxin co-treated with Oxygen deficiency] affects the localization of AHR protein (PMID 18072750)
- (+)-JQ1 compound inhibits the reaction [Oxygen deficiency results in increased expression of AK4 mRNA] (PMID 27292261)
- [AKR1C3 protein results in increased reduction of and affects the activity of benzo(a)pyrene-3,6-quinone] which results in decreased abundance of Oxygen (PMID 21910479)
- [[AKR7A2 protein co-treated with NADP] results in increased reduction of and affects the activity of 4-hydroxyequilenin-o-quinone] which results in decreased abundance of Oxygen (PMID 21910479)
- [[AKR7A2 protein co-treated with NADP] results in increased reduction of and affects the activity of benzo(a)pyrene-7,8-dione] which results in decreased abundance of Oxygen (PMID 21910479)
- 2-(1H-indazol-4-yl)-6-(4-methanesulfonylpiperazin-1-ylmethyl)-4-morpholin-4-ylthieno(3,2-d)pyrimidine affects the reaction [Oxygen deficiency results in increased phosphorylation of AKT1 protein] (PMID 23036488)
- 2-(2-amino-3-methoxyphenyl)-4H-1-benzopyran-4-one inhibits the reaction [euscaphic acid inhibits the reaction [Oxygen deficiency results in increased phosphorylation of AKT1 protein]] (PMID 32298737)
- 2-(2-amino-3-methoxyphenyl)-4H-1-benzopyran-4-one promotes the reaction [Oxygen deficiency results in increased phosphorylation of AKT1 protein] (PMID 32298737)
- 2-(2-amino-3-methoxyphenyl)-4H-1-benzopyran-4-one promotes the reaction [tormentic acid promotes the reaction [Oxygen deficiency results in increased phosphorylation of AKT1 protein]] (PMID 32298737)
- 2-(4-morpholinyl)-8-phenyl-4H-1-benzopyran-4-one inhibits the reaction [euscaphic acid inhibits the reaction [Oxygen deficiency results in increased phosphorylation of AKT1 protein]] (PMID 32298737)
- 2-(4-morpholinyl)-8-phenyl-4H-1-benzopyran-4-one inhibits the reaction [Oxygen deficiency results in increased phosphorylation of AKT1 protein] (PMID 26974319, 32298737)
- 2-(4-morpholinyl)-8-phenyl-4H-1-benzopyran-4-one inhibits the reaction [tormentic acid inhibits the reaction [Oxygen deficiency results in increased phosphorylation of AKT1 protein]] (PMID 32298737)
- 3,5-bis(2-fluorobenzylidene)piperidin-4-one inhibits the reaction [Oxygen deficiency results in increased expression of AKT1 mRNA] (PMID 23452621)
- [AKT1 protein affects the reaction [Sulindac analog results in decreased expression of HIF1A protein]] which affects the susceptibility to Oxygen (PMID 18924134)
- AKT1 protein modified form inhibits the reaction [trichostatin A inhibits the reaction [Oxygen deficiency results in increased expression of MMP2 mRNA]] (PMID 26509796)
- AKT1 protein modified form inhibits the reaction [trichostatin A inhibits the reaction [Oxygen deficiency results in increased expression of MMP9 mRNA]] (PMID 26509796)
- Curcumin inhibits the reaction [Oxygen deficiency results in increased expression of AKT1 mRNA] (PMID 23452621)
- euscaphic acid inhibits the reaction [Oxygen deficiency results in increased phosphorylation of AKT1 protein] (PMID 32298737)
- fisetin inhibits the reaction [Oxygen deficiency results in increased phosphorylation of AKT1 protein] (PMID 20153296)
- Folic Acid inhibits the reaction [Oxygen deficiency results in increased phosphorylation of AKT1 protein] (PMID 26974319)
- genipin inhibits the reaction [Oxygen deficiency results in increased phosphorylation of AKT1 protein] (PMID 29630948)
- Genistein inhibits the reaction [Oxygen deficiency results in increased expression of AKT1 mRNA] (PMID 23452621)
- [Glucose deficiency co-treated with Oxygen deficiency] results in decreased phosphorylation of AKT1 protein (PMID 38528077)
- Luteolin inhibits the reaction [Oxygen deficiency results in increased phosphorylation of AKT1 protein] (PMID 20153296)
- nuciferine inhibits the reaction [[Glucose deficiency co-treated with Oxygen deficiency] results in decreased phosphorylation of AKT1 protein] (PMID 38528077)
- [Oxygen co-treated with Ozone co-treated with Cannabidiol] results in decreased expression of AKT1 mRNA (PMID 32992648)
- [Oxygen co-treated with Ozone] results in decreased expression of AKT1 mRNA (PMID 32992648)
- Oxygen deficiency affects the reaction [2-(1H-indazol-4-yl)-6-(4-methanesulfonylpiperazin-1-ylmethyl)-4-morpholin-4-ylthieno(3,2-d)pyrimidine promotes the reaction [Sorafenib results in decreased phosphorylation of AKT1 protein]] (PMID 23036488)
- [Oxygen deficiency results in increased phosphorylation of AKT1 protein] which affects the susceptibility to 2-(1H-indazol-4-yl)-6-(4-methanesulfonylpiperazin-1-ylmethyl)-4-morpholin-4-ylthieno(3,2-d)pyrimidine (PMID 23036488)
- Plant Extracts inhibits the reaction [Oxygen deficiency results in increased expression of AKT1 mRNA] (PMID 23452621)
- Quercetin inhibits the reaction [Oxygen deficiency results in increased phosphorylation of AKT1 protein] (PMID 20153296)
- Resveratrol inhibits the reaction [Oxygen deficiency results in increased expression of AKT1 mRNA] (PMID 23452621)
- Resveratrol inhibits the reaction [Oxygen deficiency results in increased phosphorylation of AKT1 protein] (PMID 20153296)
- shikonin promotes the reaction [Oxygen deficiency results in increased phosphorylation of AKT1 protein] (PMID 28684144)
- tormentic acid promotes the reaction [Oxygen deficiency results in increased phosphorylation of AKT1 protein] (PMID 32298737)
- trichostatin A inhibits the reaction [Oxygen deficiency results in increased phosphorylation of AKT1 protein] (PMID 26509796)
- Wortmannin inhibits the reaction [nuciferine inhibits the reaction [[Glucose deficiency co-treated with Oxygen deficiency] results in decreased phosphorylation of AKT1 protein]] (PMID 38528077)
- Wortmannin inhibits the reaction [Oxygen deficiency results in increased phosphorylation of AKT1 protein] (PMID 20153296)
- 3,5-bis(2-fluorobenzylidene)piperidin-4-one inhibits the reaction [Oxygen deficiency results in increased expression of AKT2 protein] (PMID 23452621)
- 3,5-bis(2-fluorobenzylidene)piperidin-4-one inhibits the reaction [Oxygen deficiency results in increased expression of AKT2 protein modified form] (PMID 23452621)
- Curcumin inhibits the reaction [Oxygen deficiency results in increased expression of AKT2 protein] (PMID 23452621)
- Curcumin inhibits the reaction [Oxygen deficiency results in increased expression of AKT2 protein modified form] (PMID 23452621)
- Genistein inhibits the reaction [Oxygen deficiency results in increased expression of AKT2 protein] (PMID 23452621)
- Genistein inhibits the reaction [Oxygen deficiency results in increased expression of AKT2 protein modified form] (PMID 23452621)
- [Glucose deficiency co-treated with Oxygen deficiency] results in decreased phosphorylation of AKT2 protein (PMID 38528077)
- nuciferine inhibits the reaction [[Glucose deficiency co-treated with Oxygen deficiency] results in decreased phosphorylation of AKT2 protein] (PMID 38528077)
- [Oxygen co-treated with Ozone co-treated with Cannabidiol] results in decreased expression of AKT2 mRNA (PMID 32992648)
- [Oxygen co-treated with Ozone] results in decreased expression of AKT2 mRNA (PMID 32992648)
- Plant Extracts inhibits the reaction [Oxygen deficiency results in increased expression of AKT2 protein] (PMID 23452621)
- Plant Extracts inhibits the reaction [Oxygen deficiency results in increased expression of AKT2 protein modified form] (PMID 23452621)
- Resveratrol inhibits the reaction [Oxygen deficiency results in increased expression of AKT2 protein] (PMID 23452621)
- Resveratrol inhibits the reaction [Oxygen deficiency results in increased expression of AKT2 protein modified form] (PMID 23452621)
- Wortmannin inhibits the reaction [nuciferine inhibits the reaction [[Glucose deficiency co-treated with Oxygen deficiency] results in decreased phosphorylation of AKT2 protein]] (PMID 38528077)
- [Glucose deficiency co-treated with Oxygen deficiency] results in decreased phosphorylation of AKT3 protein (PMID 38528077)
- nuciferine inhibits the reaction [[Glucose deficiency co-treated with Oxygen deficiency] results in decreased phosphorylation of AKT3 protein] (PMID 38528077)
- Wortmannin inhibits the reaction [nuciferine inhibits the reaction [[Glucose deficiency co-treated with Oxygen deficiency] results in decreased phosphorylation of AKT3 protein]] (PMID 38528077)
- ALCAM protein inhibits the reaction [[Oxygen deficiency co-treated with Oxygen] results in decreased expression of VIM protein] (PMID 34995009)
- ALCAM protein inhibits the reaction [[Oxygen deficiency co-treated with Oxygen] results in increased expression of CDH1 protein] (PMID 34995009)
- ALCAM protein inhibits the reaction [[Oxygen deficiency co-treated with Oxygen] results in increased expression of ENG protein] (PMID 34995009)
- [Oxygen deficiency co-treated with Oxygen] results in decreased expression of ALCAM mRNA (PMID 34995009)
- PPARG protein inhibits the reaction [[Oxygen deficiency co-treated with Oxygen] results in decreased expression of ALCAM protein] (PMID 34995009)
- CA9 mutant form inhibits the reaction [[Oxygen deficiency results in increased expression of CA9 mRNA] which results in increased expression of ALDH1A1 mRNA] (PMID 26305601)
- [Oxygen deficiency results in increased expression of CA9 mRNA] which results in increased expression of ALDH1A1 mRNA (PMID 26305601)
- [Oxygen deficiency results in increased expression of CA9 mRNA] which results in increased expression of ALDH1A1 protein (PMID 26305601)
- Oxygen deficiency inhibits the reaction [Benzo(a)pyrene results in increased expression of ALDH3A1 mRNA] (PMID 14645679)
- Cadmium inhibits the reaction [Oxygen deficiency results in increased expression of ALDOA mRNA] (PMID 10866824)
- HIF1A protein alternative form inhibits the reaction [Oxygen deficiency results in increased expression of ALDOA mRNA] (PMID 11739637)
- ALKBH5 protein promotes the reaction [[Oxygen deficiency co-treated with Oxygen] results in decreased expression of PPARG protein] (PMID 34995009)
- ALKBH5 protein promotes the reaction [[Oxygen deficiency co-treated with Oxygen] results in decreased expression of VIM protein] (PMID 34995009)
- ALKBH5 protein promotes the reaction [[Oxygen deficiency co-treated with Oxygen] results in increased expression of CDH1 protein] (PMID 34995009)
- ALKBH5 protein promotes the reaction [[Oxygen deficiency co-treated with Oxygen] results in increased expression of ENG protein] (PMID 34995009)
- [Oxygen deficiency co-treated with Oxygen] results in increased expression of ALKBH5 mRNA (PMID 34995009)
- [Oxygen deficiency co-treated with Oxygen] results in increased expression of ALKBH5 protein (PMID 34995009)
- PKF115-584 promotes the reaction [ALKBH5 protein promotes the reaction [[Oxygen deficiency co-treated with Oxygen] results in decreased expression of VIM protein]] (PMID 34995009)
- PKF115-584 promotes the reaction [ALKBH5 protein promotes the reaction [[Oxygen deficiency co-treated with Oxygen] results in increased expression of CDH1 protein]] (PMID 34995009)
- PKF115-584 promotes the reaction [ALKBH5 protein promotes the reaction [[Oxygen deficiency co-treated with Oxygen] results in increased expression of ENG protein]] (PMID 34995009)
- 1-cyclopropyl-4-(4-((5-methyl-3-(3-(4-(trifluoromethoxy)phenyl)-1,2,4-oxadiazol-5-yl)-1H-pyrazol-1-yl)methyl)pyridin-2-yl)piperazine inhibits the reaction [Oxygen deficiency results in increased expression of ANGPTL4 mRNA] (PMID 24403227)
- deguelin inhibits the reaction [Oxygen deficiency results in increased expression of ANGPTL4 mRNA] (PMID 22745725)
- diallyl trisulfide inhibits the reaction [Oxygen deficiency results in increased expression of ANGPTL4 mRNA] (PMID 28574600)
- 1-cyclopropyl-4-(4-((5-methyl-3-(3-(4-(trifluoromethoxy)phenyl)-1,2,4-oxadiazol-5-yl)-1H-pyrazol-1-yl)methyl)pyridin-2-yl)piperazine inhibits the reaction [Oxygen deficiency results in increased expression of ANKRD37 mRNA] (PMID 24403227)
- APEX1 protein inhibits the reaction [RAC1 protein inhibits the reaction [Oxygen deficiency results in increased expression of SERPINE1 mRNA]] (PMID 12719791)
- APEX1 protein promotes the reaction [Oxygen deficiency results in increased expression of SERPINE1 mRNA] (PMID 12719791)
- APOD protein results in decreased susceptibility to Oxygen deficiency (PMID 18458334)
- Oxygen inhibits the reaction [Oxygen deficiency results in increased expression of AQP1 protein] (PMID 22415096)
- Oxygen deficiency promotes the reaction [Dihydrotestosterone results in increased activity of AR protein] (PMID 25297617)
- Resveratrol inhibits the reaction [Oxygen deficiency promotes the reaction [Dihydrotestosterone results in increased activity of AR protein]] (PMID 25297617)
- Resveratrol inhibits the reaction [Oxygen deficiency results in increased activity of AR protein] (PMID 25297617)
- 2-(4-morpholinyl)-8-phenyl-4H-1-benzopyran-4-one inhibits the reaction [Oxygen deficiency results in increased expression of ARG2 protein] (PMID 24951775)
- Resveratrol inhibits the reaction [Oxygen deficiency results in increased expression of ARG2 mRNA] (PMID 24951775)
- Resveratrol inhibits the reaction [Oxygen deficiency results in increased expression of ARG2 protein] (PMID 24951775)
- ARNT protein affects the reaction [Oxygen deficiency results in increased activity of CP promoter] (PMID 10777486)
- ARNT protein results in decreased susceptibility to Oxygen deficiency (PMID 24355420)
- Genistein affects the reaction [Oxygen deficiency promotes the reaction [HIF1A protein binds to ARNT protein binds to EDN1 promoter]] (PMID 10939628)
- HIF1A protein alternative form inhibits the reaction [Oxygen deficiency affects the localization of ARNT protein] (PMID 11739637)
- [HIF1A protein alternative form inhibits the reaction [Oxygen deficiency affects the localization of ARNT protein]] promotes the reaction [HIF1A protein alternative form binds to ARNT protein] (PMID 11739637)
- (+)-JQ1 compound inhibits the reaction [Oxygen deficiency promotes the reaction [ARNT protein binds to CA9 promoter]] (PMID 27292261)
- Oxygen deficiency promotes the reaction [ARNT protein binds to CA9 promoter] (PMID 27292261)
- Oxygen deficiency promotes the reaction [HIF1A protein binds to ARNT protein] (PMID 29800573)
- Oxygen deficiency promotes the reaction [HIF1A protein binds to ARNT protein binds to EDN1 promoter] (PMID 10939628)
- Oxygen deficiency promotes the reaction [[HIF1A protein binds to ARNT protein] which binds to EPO enhancer] (PMID 16189267)
- vosaroxin inhibits the reaction [Oxygen deficiency promotes the reaction [HIF1A protein binds to ARNT protein]] (PMID 29800573)
- 3,5-bis(2-fluorobenzylidene)piperidin-4-one inhibits the reaction [Oxygen deficiency results in increased expression of ATF1 mRNA] (PMID 23452621)
- Curcumin inhibits the reaction [Oxygen deficiency results in increased expression of ATF1 mRNA] (PMID 23452621)
- Genistein inhibits the reaction [Oxygen deficiency results in increased expression of ATF1 mRNA] (PMID 23452621)
- Plant Extracts inhibits the reaction [Oxygen deficiency results in increased expression of ATF1 mRNA] (PMID 23452621)
- Resveratrol inhibits the reaction [Oxygen deficiency results in increased expression of ATF1 mRNA] (PMID 23452621)
- Oxygen deficiency promotes the reaction [HIF1A protein binds to ATG9A promoter] (PMID 23880069)
- [Paclitaxel co-treated with FV-429 compound] promotes the reaction [Oxygen deficiency results in increased expression of AXIN1 protein] (PMID 34648812)
- 1-cyclopropyl-4-(4-((5-methyl-3-(3-(4-(trifluoromethoxy)phenyl)-1,2,4-oxadiazol-5-yl)-1H-pyrazol-1-yl)methyl)pyridin-2-yl)piperazine inhibits the reaction [Oxygen deficiency results in increased expression of B3GNT4 mRNA] (PMID 24403227)
- alpha-Tocopherol inhibits the reaction [Oxygen deficiency results in increased expression of BACE1 mRNA] (PMID 19196431)
- CAT protein inhibits the reaction [Oxygen deficiency results in increased expression of BACE1 mRNA] (PMID 19196431)
- HIF1A protein affects the reaction [Oxygen deficiency results in increased expression of BACE1 mRNA] (PMID 19196431)
- HIF1A protein affects the reaction [Oxygen deficiency results in increased expression of BACE1 protein] (PMID 19196431)
- MAPK8 protein affects the reaction [Oxygen deficiency results in increased expression of BACE1 protein] (PMID 19196431)
- MAPK9 protein affects the reaction [Oxygen deficiency results in increased expression of BACE1 protein] (PMID 19196431)
- Rotenone inhibits the reaction [Oxygen deficiency results in increased expression of BACE1 mRNA] (PMID 19196431)
- [Betulinic Acid co-treated with Oxygen deficiency] results in increased expression of BAK1 protein (PMID 33181113)
- NDRG2 protein promotes the reaction [[Oxygen deficiency co-treated with Glucose deficiency] results in increased expression of BAX protein] (PMID 23451161)
- Oxygen deficiency promotes the reaction [HIF1A mutant form results in increased expression of BAX] (PMID 24860939)
- [Oxygen deficiency results in increased expression of HIF1A protein] which affects the expression of BAX protein (PMID 20206160)
- 3,5-bis(2-fluorobenzylidene)piperidin-4-one inhibits the reaction [Oxygen deficiency results in increased expression of BCL10 mRNA] (PMID 23452621)
- Curcumin inhibits the reaction [Oxygen deficiency results in increased expression of BCL10 mRNA] (PMID 23452621)
- Genistein inhibits the reaction [Oxygen deficiency results in increased expression of BCL10 mRNA] (PMID 23452621)
- Plant Extracts inhibits the reaction [Oxygen deficiency results in increased expression of BCL10 mRNA] (PMID 23452621)
- Resveratrol inhibits the reaction [Oxygen deficiency results in increased expression of BCL10 mRNA] (PMID 23452621)
- [betulin co-treated with Oxygen deficiency] results in decreased expression of BCL2 protein (PMID 33181113)
- [Betulinic Acid co-treated with Oxygen deficiency] results in decreased expression of BCL2 protein (PMID 33181113)
- Curcumin inhibits the reaction [Oxygen deficiency results in increased expression of BCL2 mRNA] (PMID 23452621)
- icariin inhibits the reaction [[Oxygen co-treated with Oxygen deficiency] results in decreased expression of BCL2 protein] (PMID 25472572)
- Niacinamide promotes the reaction [[Oxygen co-treated with Oxygen deficiency] results in decreased expression of BCL2 protein] (PMID 25472572)
- [Oxygen co-treated with Oxygen deficiency] results in decreased expression of BCL2 protein (PMID 25472572)
- Oxygen deficiency promotes the reaction [HIF1A mutant form results in decreased expression of BCL2] (PMID 24860939)
- Plant Extracts inhibits the reaction [Oxygen deficiency results in increased expression of BCL2 mRNA] (PMID 23452621)
- Resveratrol inhibits the reaction [[Oxygen co-treated with Oxygen deficiency] results in decreased expression of BCL2 protein] (PMID 25472572)
- Resveratrol inhibits the reaction [Oxygen deficiency results in increased expression of BCL2 mRNA] (PMID 23452621)
- SIRT1 mutant form promotes the reaction [[Oxygen co-treated with Oxygen deficiency] results in decreased expression of BCL2 protein] (PMID 25472572)
- 3,5-bis(2-fluorobenzylidene)piperidin-4-one inhibits the reaction [Oxygen deficiency results in increased expression of BCL2L1 mRNA] (PMID 23452621)
- Curcumin inhibits the reaction [Oxygen deficiency results in increased expression of BCL2L1 mRNA] (PMID 23452621)
- Plant Extracts inhibits the reaction [Oxygen deficiency results in increased expression of BCL2L1 mRNA] (PMID 23452621)
- Resveratrol inhibits the reaction [Oxygen deficiency results in increased expression of BCL2L1 mRNA] (PMID 23452621)
- icariin inhibits the reaction [[Oxygen co-treated with Oxygen deficiency] results in increased expression of BCL2L11 protein] (PMID 25472572)
- Niacinamide promotes the reaction [[Oxygen co-treated with Oxygen deficiency] results in increased expression of BCL2L11 protein] (PMID 25472572)
- [Oxygen co-treated with Oxygen deficiency] results in increased expression of BCL2L11 protein (PMID 25472572)
- Resveratrol inhibits the reaction [[Oxygen co-treated with Oxygen deficiency] results in increased expression of BCL2L11 protein] (PMID 25472572)
- SIRT1 mutant form promotes the reaction [[Oxygen co-treated with Oxygen deficiency] results in increased expression of BCL2L11 protein] (PMID 25472572)
- [Oxygen deficiency co-treated with Oxygen] results in decreased expression of BCL2L2 protein (PMID 24557422)
- Resveratrol inhibits the reaction [[Oxygen deficiency co-treated with Oxygen] results in decreased expression of BCL2L2 protein] (PMID 24557422)
- salvin inhibits the reaction [[Oxygen deficiency co-treated with Oxygen] results in decreased expression of BCL2L2 protein] (PMID 24557422)
- SIRT1 mutant form promotes the reaction [[Oxygen deficiency co-treated with Oxygen] results in decreased expression of BCL2L2 protein] (PMID 24557422)
- 3,5-bis(2-fluorobenzylidene)piperidin-4-one inhibits the reaction [Oxygen deficiency results in increased expression of BCL3 mRNA] (PMID 23452621)
- Curcumin inhibits the reaction [Oxygen deficiency results in increased expression of BCL3 mRNA] (PMID 23452621)
- Genistein inhibits the reaction [Oxygen deficiency results in increased expression of BCL3 mRNA] (PMID 23452621)
- Plant Extracts inhibits the reaction [Oxygen deficiency results in increased expression of BCL3 mRNA] (PMID 23452621)
- Resveratrol inhibits the reaction [Oxygen deficiency results in increased expression of BCL3 mRNA] (PMID 23452621)
- 3,5-dichloro-N-(1-(2,2-dimethyltetrahydropyran-4-ylmethyl)-4-fluoropiperidin-4-ylmethyl)benzamide inhibits the reaction [Oxygen deficiency promotes the reaction [BDNF protein results in increased transport of Calcium]] (PMID 26095976)
- 3,5-dichloro-N-(1-(2,2-dimethyltetrahydropyran-4-ylmethyl)-4-fluoropiperidin-4-ylmethyl)benzamide promotes the reaction [Tetrodotoxin inhibits the reaction [Oxygen deficiency promotes the reaction [BDNF protein results in increased transport of Calcium]]] (PMID 26095976)
- Oxygen deficiency promotes the reaction [BDNF protein results in increased transport of Calcium] (PMID 26095976)
- Tetrodotoxin inhibits the reaction [Oxygen deficiency promotes the reaction [BDNF protein results in increased transport of Calcium]] (PMID 26095976)
- 1-cyclopropyl-4-(4-((5-methyl-3-(3-(4-(trifluoromethoxy)phenyl)-1,2,4-oxadiazol-5-yl)-1H-pyrazol-1-yl)methyl)pyridin-2-yl)piperazine inhibits the reaction [Oxygen deficiency results in increased expression of BHLHE41 mRNA] (PMID 24403227)
- 3,5-bis(2-fluorobenzylidene)piperidin-4-one inhibits the reaction [Oxygen deficiency results in increased expression of BIRC2 protein] (PMID 23452621)
- Curcumin inhibits the reaction [Oxygen deficiency results in increased expression of BIRC2 protein] (PMID 23452621)
- Genistein inhibits the reaction [Oxygen deficiency results in increased expression of BIRC2 protein] (PMID 23452621)
- Plant Extracts inhibits the reaction [Oxygen deficiency results in increased expression of BIRC2 protein] (PMID 23452621)
- Resveratrol inhibits the reaction [Oxygen deficiency results in increased expression of BIRC2 protein] (PMID 23452621)
- AG 1879 inhibits the reaction [Oxygen deficiency results in increased expression of BIRC3 mRNA] (PMID 17671207)
- [Rotenone co-treated with Thenoyltrifluoroacetone] inhibits the reaction [Oxygen deficiency results in increased expression of BIRC3 mRNA] (PMID 17671207)
- 3,5-bis(2-fluorobenzylidene)piperidin-4-one inhibits the reaction [Oxygen deficiency results in increased expression of BIRC5 protein] (PMID 23452621)
- [Arsenic Trioxide co-treated with Oxygen deficiency] results in decreased expression of BIRC5 mRNA (PMID 19825857)
- [Arsenic Trioxide co-treated with Oxygen deficiency] results in decreased expression of BIRC5 protein (PMID 19825857)
- betulin analog promotes the reaction [Oxygen deficiency results in decreased expression of BIRC5 protein] (PMID 26540049)
- Betulinic Acid promotes the reaction [Oxygen deficiency results in decreased expression of BIRC5 protein] (PMID 26540049)
- Curcumin inhibits the reaction [Oxygen deficiency results in increased expression of BIRC5 protein] (PMID 23452621)
- Genistein inhibits the reaction [Oxygen deficiency results in increased expression of BIRC5 protein] (PMID 23452621)
- HIF1A affects the reaction [Oxygen deficiency affects the expression of BIRC5 mRNA] (PMID 16628086)
- HIF1A affects the reaction [Oxygen deficiency affects the expression of BIRC5 protein] (PMID 16628086)
- ITGB1 affects the reaction [Oxygen deficiency affects the expression of BIRC5 mRNA] (PMID 16628086)
- ITGB1 affects the reaction [Oxygen deficiency affects the expression of BIRC5 protein] (PMID 16628086)
- Plant Extracts inhibits the reaction [Oxygen deficiency results in increased expression of BIRC5 protein] (PMID 23452621)
- Resveratrol inhibits the reaction [Oxygen deficiency results in increased expression of BIRC5 protein] (PMID 23452621)
- [eprenetapopt co-treated with Oxygen deficiency] results in increased expression of BNIP3 mRNA (PMID 29690507)
- Mustard Gas inhibits the reaction [Oxygen deficiency results in increased expression of BNIP3 mRNA] (PMID 26082309)
- Mustard Gas inhibits the reaction [Oxygen deficiency results in increased expression of BNIP3 protein] (PMID 26082309)
- Oxygen deficiency inhibits the reaction [Cisplatin results in decreased expression of BNIP3 mRNA] (PMID 29690507)
- Oxygen deficiency inhibits the reaction [[eprenetapopt co-treated with Cisplatin] results in decreased expression of BNIP3 mRNA] (PMID 29690507)
- [Quinolones co-treated with Oxygen deficiency] results in increased expression of BNIP3 mRNA (PMID 26082309)
- Quinolones inhibits the reaction [Mustard Gas inhibits the reaction [Oxygen deficiency results in increased expression of BNIP3 protein]] (PMID 26082309)
- Oxygen deficiency promotes the reaction [HIF1A protein binds to BNIP3L promoter] (PMID 23880069)
- [Oxygen co-treated with Ozone co-treated with Cannabidiol] results in decreased expression of BRAF mRNA (PMID 32992648)
- Cannabidiol inhibits the reaction [[Oxygen co-treated with Ozone] results in increased expression of BRCA2 mRNA] (PMID 32992648)
- [Oxygen co-treated with Ozone] inhibits the reaction [Cannabidiol results in decreased expression of BRCA2 mRNA] (PMID 32992648)
- [Oxygen co-treated with Ozone] results in increased expression of BRCA2 mRNA (PMID 32992648)
- Oxygen deficiency promotes the reaction [BRD4 protein binds to CA9 promoter] (PMID 27292261)
- Oxygen deficiency promotes the reaction [BRD4 protein binds to VEGFA promoter] (PMID 27292261)
- [4-(4-((2',3',4',6'-tetra-O-acetylglucopyranosyl)thiomethyl)-5-iodo-1-H-1,2,3-triazol-1-yl)benzenesulfonamide inhibits the reaction [Oxygen deficiency results in increased expression of CA9 protein]] which results in increased expression of CA12 protein (PMID 21851094)
- 1-cyclopropyl-4-(4-((5-methyl-3-(3-(4-(trifluoromethoxy)phenyl)-1,2,4-oxadiazol-5-yl)-1H-pyrazol-1-yl)methyl)pyridin-2-yl)piperazine inhibits the reaction [Oxygen deficiency results in increased expression of CA9 mRNA] (PMID 24403227)
- 1-cyclopropyl-4-(4-((5-methyl-3-(3-(4-(trifluoromethoxy)phenyl)-1,2,4-oxadiazol-5-yl)-1H-pyrazol-1-yl)methyl)pyridin-2-yl)piperazine inhibits the reaction [Oxygen deficiency results in increased expression of CA9 protein] (PMID 24403227)
- 2-(2-amino-3-methoxyphenyl)-4H-1-benzopyran-4-one inhibits the reaction [Oxygen deficiency results in increased expression of CA9 protein] (PMID 19808899)
- 2-(4-morpholinyl)-8-phenyl-4H-1-benzopyran-4-one inhibits the reaction [Oxygen deficiency results in increased expression of CA9 protein] (PMID 19808899)
- 4-(4-((2',3',4',6'-tetra-O-acetylglucopyranosyl)thiomethyl)-5-iodo-1-H-1,2,3-triazol-1-yl)benzenesulfonamide inhibits the reaction [Oxygen deficiency results in increased expression of CA9 mRNA] (PMID 21851094)
- 4-(4-((2',3',4',6'-tetra-O-acetylglucopyranosyl)thiomethyl)-5-iodo-1-H-1,2,3-triazol-1-yl)benzenesulfonamide inhibits the reaction [Oxygen deficiency results in increased expression of CA9 protein] (PMID 21851094)
- betulin analog inhibits the reaction [Oxygen deficiency results in increased expression of CA9 protein] (PMID 26540049)
